Peptidoglycan biosynthesis in Thermus thermophilus (strain ATCC BAA-163 / DSM 7039 / HB27)

Class: Cell wall biogenesis

Member: D-alanine--D-alanine ligase, gene ddl (TT_C1223), UniProt Q72IA9, EC 6.3.2.4
  2 D-alanine + ATP = D-alanyl-D-alanine + ADP + phosphate + H(+) [RHEA:11224]
  Cofactors: Mg(2+), Mn(2+)
  Location: Cytoplasm
  Evidence for the pathway: by sequence model
Member: UDP-N-acetylglucosamine 1-carboxyvinyltransferase, gene murA (TT_C1854), UniProt Q72GJ4, EC 2.5.1.7
  phosphoenolpyruvate + UDP-N-acetyl-alpha-D-glucosamine = UDP-N-acetyl-3-O-(1-carboxyvinyl)-alpha-D-glucosamine + phosphate [RHEA:18681]
  Location: Cytoplasm
  Evidence for the pathway: by sequence model
Member: UDP-N-acetylenolpyruvoylglucosamine reductase, gene murB (TT_C0721), UniProt Q72JP7, EC 1.3.1.98
  UDP-N-acetyl-alpha-D-muramate + NADP(+) = UDP-N-acetyl-3-O-(1-carboxyvinyl)-alpha-D-glucosamine + NADPH + H(+) [RHEA:12248]
  Cofactors: FAD
  Location: Cytoplasm
  Evidence for the pathway: by sequence model
Member: UDP-N-acetylmuramoylalanine--D-glutamate ligase, gene murD (TT_C0717), UniProt Q72JQ1, EC 6.3.2.9
  UDP-N-acetyl-alpha-D-muramoyl-L-alanine + D-glutamate + ATP = UDP-N-acetyl-alpha-D-muramoyl-L-alanyl-D-glutamate + ADP + phosphate + H(+) [RHEA:16429]
  Location: Cytoplasm
  Function: Cell wall formation. Catalyzes the addition of glutamate to the nucleotide precursor UDP-N-acetylmuramoyl-L-alanine (UMA).
  Evidence for the pathway: by sequence model
Member: UDP-N-acetylglucosamine--N-acetylmuramyl-(pentapeptide) pyrophosphoryl-undecaprenol N-acetylglucosamine transferase, gene murG (TT_C0719), UniProt Q72JP9, EC 2.4.1.227
  di-trans,octa-cis-undecaprenyl diphospho-N-acetyl-alpha-D-muramoyl-L-alanyl-D-glutamyl-meso-2,6-diaminopimeloyl-D-alanyl-D-alanine + UDP-N-acetyl-alpha-D-glucosamine = di-trans,octa-cis-undecaprenyl diphospho-[N-acetyl-alpha-D-glucosaminyl-(1->4)]-N-acetyl-alpha-D-muramoyl-L-alanyl-D-glutamyl-meso-2,6-diaminopimeloyl-D-alanyl-D-alanine + UDP + H(+) [RHEA:31227]
  Location: Cell inner membrane; Peripheral membrane protein; Cytoplasmic side
  Evidence for the pathway: by sequence model
Member: Glutamate racemase, gene murI (TT_C1280), UniProt Q72I52, EC 5.1.1.3
  L-glutamate = D-glutamate [RHEA:12813]
  Function: Provides the (R)-glutamate required for cell wall biosynthesis.
  Evidence for the pathway: by sequence model
